polyserine
Homo sapiens, Comparative Toxicogenomics Database, MeSH C027794

Interactions in context:
- polyserine inhibits the reaction [[LCAT protein results in increased metabolism of Lecithins] which results in increased chemical synthesis of Cholesterol Esters] (PMID 4847537)
